# Doxefazepam (INN)
KEGG drug D07327

## Properties
* Formula: C17H14ClFN2O3
* Exact mass: 348.0677
* Mol weight: 348.75

## Efficacy
* Sedative-hypnotic

## Class
* Neuropsychiatric agent
* DG01835  Benzodiazepine sedative-hypnotics

## Classification
* Anatomical Therapeutic Chemical (ATC) classification > N NERVOUS SYSTEM > N05 PSYCHOLEPTICS > N05C HYPNOTICS AND SEDATIVES > N05CD Benzodiazepine derivatives > N05CD12 Doxefazepam
* Drug groups > Neuropsychiatric agent > DG01835  Benzodiazepine sedative-hypnotics

## Comment
* Benzodiazepine derivative
* Same as: C19413
* ATC code: N05CD12

## Cross-references
* CAS: 40762-15-0
* PubChem: 51091664
* ChEBI: 82460
* LigandBox: D07327
* NIKKAJI: J16.569G
